H2BW1
Organism: Homo sapiens
Identifier: Q7Z2G1
Protein name: Histone H2B type W-T

Regulation collected from pathway and interaction resources:
- KAT8+MSL1+MSL2+MSL3 complex inhibits H2BW1 [SIGNOR; PMID 21726816]
- SLBP (Histone RNA hairpin-binding protein) activates H2BW1 [SIGNOR; PMID 19155325]

Intercellular roles and location: intracellular